Curated lipid reactions of one Arabidopsis thaliana enzyme (SwissLipids):

1. butanoyl-CoA + O2 => crotonoyl-CoA + H2O2 (RHEA:41965)
2. hexanoyl-CoA + O2 => H2O2 + (2E)-hexenoyl-CoA (RHEA:40312)

This is ACX4 (Acyl-coenzyme A oxidase 4, peroxisomal, Q96329), Arabidopsis thaliana.